CellML model, repository ModelEngineering/ExplorerSB: Calcium Waves in Differentiated Neuroblastoma Cells

Publication: PMID 10866945

This model is a lumped parameter ODE model produced by taking the original PDE model and stripping out all spatial variation; this gives a spatially homogeneous model which doesn't take into account diffusion.
This model validates with the validation service from the CellML API with no errors or warnings, and has been successfully simulated with the CellML Integration Service using the IDA and CVODE Adams-Moulton order 1-12 integrators. Due to the change to a lumped parameter formulation, the results of this model are not expected to be comparable to the published paper, nor to any biological reality, and so the results have not been checked against any other source.
Intracellular calcium dynamics are frequently the subject of theoretical mathematical models (De Young and Keizer, 1992, Li and Rinzel, 1994, Keizer and Levine, 1996, Jafri-Rice-Winslow, 1998, and Snyder et al., 2000 are just a few examples of calcium dynamic models that have been coded up into CellML). The physical and chemical laws of calcium waves and oscillations can be expressed in terms of differential equations describing reaction kinetics, fluxes through membranes, and diffusion.
In this study, Charles C. Fink et al. produce an image-based model of a intracellular calcium wave in differentiated neuroblastoma cells (see below). One important conclusion from their analysis is that neuronal morphology plays a key role in controlling and shaping the inositol-1,4,5-triphosphate (IP3) dynamics that underlie the calcium wave. The model is comprised of several components including: IP3 dynamics - which account for IP3 synthesis at the plasma membrane, diffusion into the cytosol, and its degradation. Calcium dynamics - which calculate the changing intracellular calcium concentration. Channel kinetics - to describe calcium release from the endoplasmic reticulum (ER) into the cytosol through an IP3-sensitive channel. SERCA pump kinetics - to describe calcium uptake into the ER via the sarcoplasmic endoplasmic reticulum ATPase (SERCA) pumps. Leak - which models calcium leak from the ER to the cytosol. and Calcium buffering - with endogenous buffers.
IP3 dynamics - which account for IP3 synthesis at the plasma membrane, diffusion into the cytosol, and its degradation.
Calcium dynamics - which calculate the changing intracellular calcium concentration.
Channel kinetics - to describe calcium release from the endoplasmic reticulum (ER) into the cytosol through an IP3-sensitive channel.
SERCA pump kinetics - to describe calcium uptake into the ER via the sarcoplasmic endoplasmic reticulum ATPase (SERCA) pumps.
Leak - which models calcium leak from the ER to the cytosol.
Calcium buffering - with endogenous buffers.
Their model is based on experimental data. The binding of bradykinin (BK) to its receptor initiates a G-protein cascade, activation of phospholipase C, and degradation of phosphatidylinositol bisphosphate (PIP2) to IP3. IP3 then diffuses through the cytosol from the plasma membrane to the ER where it activates Ca2+ release through the IP3R channel. The concentration of cytosolic Ca2+ rises, and is subsequently reduced as Ca2+ binds to calcium buffers and is pumped back into the ER through the SERCA. This Ca2+ wave was captured by Fink et al. through the use of fluorescent microscopy. The model of this process was assembled using the Virtual Cell, a computational system for integrating experimentally recorded image, biochemical and electrophysiological data. The model was tested by comparing several simulation results with the real experimental data, and Fink et al. found that there was good spatiotemporal agreement between the two data sets.
It should be noted that the following CellML description (for the raw CellML description of the model, see below) is not quite true to the mathematical model published in the original paper (referenced below). Currently CellML is unable to handle spatial elements, but this will hopefully be possible in the near future with the development of FieldML, an XML based language for spatially variable models. This is important, as the relative positions of the cellular components such as receptors, pumps, channels and enzymes will determine the length of diffusion pathways and therefore the rate of reactions.
An Image-Based Model of Calcium Waves in Differentiated Neuroblastoma Cells, Charles C. Fink, Boris Slepchenko, Ion I. Moraru, James Watras, James C. Schaff, and Leslie M. Loew, 2000, Biophysical Journal , 79, 163-183. (Full text and PDF versions of the article are available to subscribers on the Biophysical Journal website.) PubMed ID: 10866945

Component IP3_dynamics
  values: IP3 = 3 micromolar, J_IP3 = 20.86 micromolar micrometre per second, k_0 = 1.188 first order rate constant, k_degr = 0.14 first order rate constant, IP3_0 = 0.16 micromolar
  j_IP3 = J_IP3 * exp((-k_0) * time)
  d(IP3)/dtime = -k_degr * (IP3 - IP3_0)
Component ER
  values: Ca_ER = 400 micromolar
Component Calcium_dynamics
  values: Ca = 0.05 micromolar, alpha = 0
  d(Ca)/dtime = alpha * (J_channel + -J_pump + J_leak) + R_buffering
Component Channel_kinetics
  values: J_max = 3500 flux, h = 0.8, K_act = 0.3 micromolar, K_IP3 = 0.8 micromolar, K_inh = 0.2 micromolar, k_on = 2.7 second order rate constant
  J_channel = J_max * (IP3 / (IP3 + K_IP3) * Ca / (Ca + K_act) * h)^3 * (1 - Ca / Ca_ER)
  d(h)/dtime = k_on * (K_inh - h * (Ca + K_inh))
Component SERCA_pump_kinetics
  values: V_max = 3.75 flux, K_p = 0.27 micromolar
  J_pump = V_max * Ca^2 / (Ca^2 + K_p^2)
Component Leak
  values: L = 0.1 flux
  J_leak = L * (1 - Ca / Ca_ER)
Component Calcium_buffering
  values: R1 = 0.1 flux, R2 = 0.1 flux, B1 = 450 micromolar, B2 = 75 micromolar, CaB1 = 0 micromolar, CaB2 = 0 micromolar, K1 = 10 micromolar, K2 = 0.24 micromolar
  R_buffering = R1 + R2
  R1 = -k1_on * Ca * B1 + k1_off * CaB1
  R2 = -k2_on * Ca * B2 + k2_off * CaB2
  d(B1)/dtime = R1
  d(CaB1)/dtime = -R1
  d(B2)/dtime = R2
  d(CaB2)/dtime = -R2
  K1 = k1_off / k1_on
  K2 = k2_off / k2_on
Component Plasma_membrane_extrusion_mechanisms
  values: soma_or_neurite = -1, gamma_0 = 8 micrometre per second, delta = 1.45, sigma = 0.263 per micrometre, w_n = 0.377, w_s = 0.623, sigma_soma_2D = 0.132 per micrometre, sigma_neurite_2D = 0.479 per micrometre, Ca_c = 0.2 micromolar
  gamma = {gamma_s if soma_or_neurite <= 0; otherwise gamma_n}
  gamma_s = gamma_0 * sigma / (delta * sigma_neurite_2D * w_n + sigma_soma_2D * w_s)
  gamma_n = gamma_0 * sigma * delta / (delta * sigma_neurite_2D * w_n + sigma_soma_2D * w_s)
  j_Ca = {gamma * (Ca - Ca_c) if Ca > Ca_c; otherwise 0}